An enzyme

The enzyme described above: Transferred to 1.14.14.158
EC 1.14.99.45
Class: Oxidoreductases > Acting on paired donors, with incorporation or reduction of molecular oxygen > Miscellaneous

[Comment]
* Transferred entry: carotene epsilon-monooxygenase. Now EC 1.14.14.158, carotene epsilon-monooxygenase

[History]
* EC 1.14.99.45 created 2011, deleted 2018
